Protoporphyrin-IX biosynthesis in Edwardsiella ictaluri (strain 93-146)

Class: Porphyrin-containing compound metabolism

Sub-pathway: 5-aminolevulinate from L-glutamyl-tRNA(Glu)
Step 1 of 2: Glutamyl-tRNA reductase, gene hemA (NT01EI_1563), UniProt C5B813, EC 1.2.1.70
  (S)-4-amino-5-oxopentanoate + tRNA(Glu) + NADP(+) = L-glutamyl-tRNA(Glu) + NADPH + H(+) [RHEA:12344]
  Function: Catalyzes the NADPH-dependent reduction of glutamyl-tRNA(Glu) to glutamate 1-semialdehyde (GSA).
  Evidence for the pathway: by sequence model
Step 2 of 2: Glutamate-1-semialdehyde 2,1-aminomutase, gene hemL (NT01EI_3106), UniProt C5BAP9, EC 5.4.3.8
  (S)-4-amino-5-oxopentanoate = 5-aminolevulinate [RHEA:14265]
  Cofactors: pyridoxal 5'-phosphate
  Location: Cytoplasm
  Evidence for the pathway: by sequence model

Sub-pathway: coproporphyrinogen-III from 5-aminolevulinate
Step 4 of 4: Uroporphyrinogen decarboxylase, gene hemE (NT01EI_0180), UniProt C5BHE8, EC 4.1.1.37
  uroporphyrinogen III + 4 H(+) = coproporphyrinogen III + 4 CO2 [RHEA:19865]
  Location: Cytoplasm
  Evidence for the pathway: by sequence model
